Organism: Homo sapiens
Source: PhosphoSitePlus regulatory sites

Modified sites with a known effect (1):
- T7 phosphorylation: _MLRRKPtRLELKLD | domain ANAPC_CDC26 | function: molecular association, regulation; ubiquitination | protein binding: APC4 (disrupted); CDC16 (disrupted) | note: Ubiquitination of PLK1; affects APC/C assembly | PMID 25723520

Protein: CDC26 (cell division cycle 26)
UniProt: Q8NHZ8
